EPCIP-AS1 (Homo sapiens): relations recorded in Comparative Toxicogenomics Database

EPCIP-AS1 is affected by S-(1,2-dichlorovinyl)-L-cysteine [PMID 35811015]; aristolochic acid A [PMID 33212167]; cisplatin [PMID 27392435]; lipopolysaccharide [PMID 35811015].